beta-citrylglutamate(in) + ATP + H2O = beta-citrylglutamate(out) + ADP + phosphate + H(+)
Rhea reaction RHEA:66736

Left side:
- beta-citrylglutamate [β-citrylglutamate(4−)] (inside): CHEBI:76942; formula C11H11NO10, charge -4; SMILES O=C([O-])CC[C@H](NC(=O)C(O)(CC(=O)[O-])CC(=O)[O-])C(=O)[O-]
- ATP [ATP(4−)]: CHEBI:30616; formula C10H12N5O13P3, charge -4; SMILES Nc1ncnc2c1ncn2[C@@H]1O[C@H](COP(=O)([O-])OP(=O)([O-])OP(=O)([O-])[O-])[C@@H](O)[C@H]1O
- H2O [water]: CHEBI:15377; formula H2O, charge 0; SMILES O
Right side:
- beta-citrylglutamate [β-citrylglutamate(4−)] (outside): CHEBI:76942; formula C11H11NO10, charge -4; SMILES O=C([O-])CC[C@H](NC(=O)C(O)(CC(=O)[O-])CC(=O)[O-])C(=O)[O-]
- ADP [ADP(3−)]: CHEBI:456216; formula C10H12N5O10P2, charge -3; SMILES Nc1ncnc2c1ncn2[C@@H]1O[C@H](COP(=O)([O-])OP(=O)([O-])[O-])[C@@H](O)[C@H]1O
- phosphate [hydrogenphosphate]: CHEBI:43474; formula HO4P, charge -2; SMILES O=P([O-])([O-])O
- H(+) [hydron]: CHEBI:15378; formula H, charge 1; SMILES [H+]
Reaction SMILES (left to right): O=C([O-])CC[C@H](NC(=O)C(O)(CC(=O)[O-])CC(=O)[O-])C(=O)[O-].NC1=NC=NC2=C1N=CN2[C@@H]1O[C@H](COP(=O)([O-])OP(=O)([O-])OP(=O)([O-])[O-])[C@@H](O)[C@H]1O.[H]O[H]>>O=C([O-])CC[C@H](NC(=O)C(O)(CC(=O)[O-])CC(=O)[O-])C(=O)[O-].NC1=NC=NC2=C1N=CN2[C@@H]1O[C@H](COP(=O)([O-])OP(=O)([O-])[O-])[C@@H](O)[C@H]1O.O=P([O-])([O-])O.[H+]
Status: approved, transport across a membrane, chemically balanced.

Enzymes curated in Swiss-Prot (3 proteins, 3 organisms):
- Homo sapiens (Human): ABCC5, ATP-binding cassette sub-family C member 5 (O15440; physiological direction left-to-right; experimental; PMID:26515061)
- Mus musculus (Mouse): Abcc5, ATP-binding cassette sub-family C member 5 (Q9R1X5; by similarity)
- Rattus norvegicus (Rat): Abcc5, ATP-binding cassette sub-family C member 5 (Q9QYM0; physiological direction left-to-right; by similarity)

Literature: PMID:26515061
